EC 2.4.1.19: cyclomaltodextrin glucanotransferase (BRENDA) (part 8 of 18)
Reaction: Cyclizes part of a (1->4)-alpha-D-glucan chain by formation of a (1->4)-alpha-D-glucosidic bond

Ki:
- 0.00034 mM for beta-cyclodextrin (at pH 6.5 and 50°C); Niallia circulans, Paenibacillus macerans [Li 2016c]
- 0.00055 mM for gamma-cyclodextrin (at pH 6.5 and 50°C); Niallia circulans, Paenibacillus macerans [Li 2016c]
- 0.001 mM for acarbose; Niallia circulans [Shibuya 1993]
- 0.01255 mM for alpha-cyclodextrin (at pH 6.5 and 50°C); Niallia circulans, Paenibacillus macerans [Li 2016c]
- 0.05 mM for beta-cyclodextrin (wild type enzyme, at pH 6.5 and 50°C); Niallia circulans [Chen 2018]
- 0.06 mM for beta-cyclodextrin (mutant enzyme L600Y, at pH 6.5 and 50°C); Niallia circulans [Chen 2018]
- 0.19 mM for beta-cyclodextrin (mutant enzyme L600E, at pH 6.5 and 50°C); Niallia circulans [Chen 2018]
- 0.28 mM for beta-cyclodextrin (mutant enzyme L600I, at pH 6.5 and 50°C); Niallia circulans [Chen 2018]
- 0.5 mM for beta-cyclodextrin (mutant enzyme L600R, at pH 6.5 and 50°C); Niallia circulans [Chen 2018]
- 1.7 mM for (+)-1-deoxynojirimycin; Niallia circulans [Shibuya 1993]
- 13.7 mM for maltose; Niallia circulans [Shibuya 1993]
- 3.4 mM for Salicin; Niallia circulans [Shibuya 1993]
- 65.4 mM for D-glucose; Niallia circulans [Shibuya 1993]

IC50:
- 0.0011 mM for acarbose (pH 6.0, 60°C, wild-type enzyme); Niallia circulans [Kelly 2008b]
- 1.807 mM for acarbose (pH 6.0, 60°C, mutant H140Q); Niallia circulans [Kelly 2008b]
- 1.845 mM for acarbose (pH 6.0, 60°C, mutant A230V/H140Q); Niallia circulans [Kelly 2008b]
- 3.93 mM for acarbose (pH 6.0, 60°C, mutant K232E); Niallia circulans [Kelly 2008b]
- 4.197 mM for acarbose (pH 6.0, 60°C, mutant F283L); Niallia circulans [Kelly 2008b]
- 7.37 mM for acarbose (pH 6.0, 60°C, mutant A230V); Niallia circulans [Kelly 2008b]

KM:
- Km value is 0.69 mg/ml for wild-type, 0.57 mg/ml for mutant Q179G, 0.54 mg/ml for mutant Q179l, substrate soluble potato starch, pH 6.4, 56°C; Niallia circulans [Costa 2012]
- Km value is 17.2 mg/ml for beta-cyclization activity using soluble starch, pH 7.0, 55°C; Haloferax mediterranei [Bautista 2012]
- Michaelis-Menten kinetics, overview; Lysinibacillus sphaericus [Moriwaki 2009]
- dynamics of beta-cyclodextrin production, kinetics, overview; Priestia megaterium [Zhekova 2008]
- kinetic data fit to Hill equation and lead to coefficients of 1.485 and 1.257 for the recombinant and the native enzyme, respectively; Paenibacillus macerans [Li 2010b]
- kinetics; Priestia megaterium, Cytobacillus firmus [Pishtiyski 2008, Moriwaki 2007]
- kinetics of His-tagged wild-type and mutant enzymes, overview; Paenibacillus macerans [Li 2009a]
- kinetics of hydrolyzing activity with different substrates, e.g. cyclodextrins, overview; Paenibacillus sp. [Charoensakdi 2007]
- kinetics of the four reaction steps, overview; Thermoanaerobacterium thermosulfurigenes [Kelly 2008a]
- reaction kinetics; Klebsiella pneumoniae, Niallia circulans, Thermoanaerobacterium thermosulfurigenes, Thermococcus sp., Thermoanaerobacter sp., Geobacillus stearothermophilus, Anaerobranca gottschalkii, Bacillus sp. (in: Bacteria) [Kelly 2009]
- 0.043 mM for soluble starch; Niallia circulans [Bovetto 1992a]
- 0.0556 mM for starch (strain 1011, beta-cyclodextrin-forming activity, mutant Y195F); Bacillus sp. (in: Bacteria) [Nakamura 1994]
- 0.0574 mM for starch (strain 1011, beta-cyclodextrin-forming activity, wild-type); Bacillus sp. (in: Bacteria) [Nakamura 1994]
- 0.0618 mM for starch (strain 1011, beta-cyclodextrin-forming activity, mutant F259L); Bacillus sp. (in: Bacteria) [Nakamura 1994]
- 0.0635 mM for starch (strain 1011, beta-cyclodextrin-forming activity, mutant Y195L); Bacillus sp. (in: Bacteria) [Nakamura 1994]
- 0.0724 mM for starch (strain 1011, beta-cyclodextrin-forming activity, mutant F283L); Bacillus sp. (in: Bacteria) [Nakamura 1994]
- 0.08 mM for 3-ketobutylidene-beta-2-chloro-4-nitrophenylmaltopentaoside (strain 1011, acceptor maltose, mutant F183L); Bacillus sp. (in: Bacteria) [Nakamura 1994]
- 0.08 mM for beta-cyclodextrin (cyclodextrin opening); Paenibacillus macerans [Akimaru 1991]
- 0.0815 mM for starch (strain 1011, beta-cyclodextrin-forming activity, mutant F183L); Bacillus sp. (in: Bacteria) [Nakamura 1994]
- 0.1 mM for gamma-cyclodextrin (coupling activity, mutant Y195F and F283L); Bacillus sp. (in: Bacteria) [Nakamura 1994]
- 0.11 mM for beta-cyclodextrin (hydrolyzing activity, wild-type); Bacillus sp. (in: Bacteria) [Nakamura 1994]
- 0.12 mM for 3-ketobutylidene-beta-2-chloro-4-nitrophenylmaltopentaoside (strain 1011, acceptor maltose, mutant F283L); Bacillus sp. (in: Bacteria) [Nakamura 1994]
- 0.12 mM for gamma-cyclodextrin (coupling activity, mutant wild-type); Bacillus sp. (in: Bacteria) [Nakamura 1994]
- 0.15 mM for 3-ketobutylidene-beta-2-chloro-4-nitrophenylmaltopentaoside (strain 1011, acceptor glucose, mutant F283L); Bacillus sp. (in: Bacteria) [Nakamura 1994]
- 0.15 mM for 4,6-O-ethylidene-4-nitrophenyl alpha-D-maltoheptaoside (pH 6.0, 60°C, wild-type enzyme); Thermoanaerobacterium thermosulfurigenes [Kelly 2008a]
- 0.16 mM for 3-ketobutylidene-beta-2-chloro-4-nitrophenylmaltopentaoside (strain 1011, acceptor maltose, wild-type); Bacillus sp. (in: Bacteria) [Nakamura 1994]
- 0.17 mM for maltose (strain 1011, acceptor maltose, disproportionation, F283L); Bacillus sp. (in: Bacteria) [Nakamura 1994]
- 0.2 mM for 3-ketobutylidene-beta-2-chloro-4-nitrophenylmaltopentaoside (strain 1011, acceptor glucose, wild-type and mutant Y195F); Bacillus sp. (in: Bacteria) [Nakamura 1994]
- 0.2 mM for 4,6-O-ethylidene-4-nitrophenyl alpha-D-maltoheptaoside (pH 6.0, 60°C, mutant W239R); Thermoanaerobacterium thermosulfurigenes [Kelly 2008a]
- 0.21 mM for gamma-cyclodextrin (coupling activity, mutant F183L); Bacillus sp. (in: Bacteria) [Nakamura 1994]
- 0.22 mM for 3-ketobutylidene-beta-2-chloro-4-nitrophenylmaltopentaoside (strain 1011, acceptor maltose, mutant Y195F); Bacillus sp. (in: Bacteria) [Nakamura 1994]
- 0.23 mM for 3-ketobutylidene-beta-2-chloro-4-nitrophenylmaltopentaoside (strain 1011, acceptor glucose, mutant F183L); Bacillus sp. (in: Bacteria) [Nakamura 1994]
- 0.24 mM for 3-ketobutylidene-beta-2-chloro-4-nitrophenylmaltopentaoside (strain 1011, acceptor maltose, mutant F183L/F259L); Bacillus sp. (in: Bacteria) [Nakamura 1994]
- 0.24 mM for 4,6-O-ethylidene-4-nitrophenyl alpha-D-maltoheptaoside (pH 6.0, 60°C, mutant S77P); Thermoanaerobacterium thermosulfurigenes [Kelly 2008a]
- 0.25 mM for gamma-cyclodextrin; Weizmannia coagulans [Akimaru 1991]
- 0.25 mM for gamma-cyclodextrin (cyclodextrin opening); Paenibacillus macerans [Akimaru 1991]
- 0.263 mM for starch (strain 1011, beta-cyclodextrin-forming activity, mutant F183L/F259L); Bacillus sp. (in: Bacteria) [Nakamura 1994]
- 0.27 mM for 4,6-O-ethylidene-4-nitrophenyl alpha-D-maltoheptaoside (pH 6.0, 60°C, mutant W239L); Thermoanaerobacterium thermosulfurigenes [Kelly 2008a]
- 0.31 mM for 3-ketobutylidene-beta-2-chloro-4-nitrophenylmaltopentaoside (strain 1011, acceptor maltose, mutant Y195L); Bacillus sp. (in: Bacteria) [Nakamura 1994]
- 0.34 mM for 3-ketobutylidene-beta-2-chloro-4-nitrophenylmaltopentaoside (strain 1011, acceptor glucose, mutant Y195L and F183L/F259L); Bacillus sp. (in: Bacteria) [Nakamura 1994]
- 0.35 mM for gamma-cyclodextrin (coupling activity, mutant F259L); Bacillus sp. (in: Bacteria) [Nakamura 1994]
- 0.38 mM for maltose (strain 1011, acceptor maltose, disproportionation, Y195L); Bacillus sp. (in: Bacteria) [Nakamura 1994]
- 0.4 mM for beta-cyclodextrin (ATCC 21783, acid CGTase); Niallia circulans [Nakamura 1976]
- 0.44 mM for beta-cyclodextrin (hydrolyzing activity, mutant Y195L); Bacillus sp. (in: Bacteria) [Nakamura 1994]
- 0.47 mM for maltodextrin (mutant enzyme Y260R/Q265K/Y195S, at pH 5.5 and 37°C); Paenibacillus macerans [Han 2013b]
- 0.48 mM for 3-ketobutylidene-beta-2-chloro-4-nitrophenylmaltopentaoside (strain 1011, acceptor maltose, mutant F259L); Bacillus sp. (in: Bacteria) [Nakamura 1994]
- 0.48 mM for maltodextrin (mutant K47V, pH 5.5, 37°C, average molecular weight of 2150.68 Da for maltodextrin); Paenibacillus macerans [Han 2013a]
- 0.48 mM for maltodextrin (mutant enzyme Y260R/Q265K, at pH 5.5 and 37°C); Paenibacillus macerans [Han 2013b]
- 0.49 mM for maltodextrin (mutant K47L, pH 5.5, 37°C, average molecular weight of 2150.68 Da for maltodextrin); Paenibacillus macerans [Han 2013a]
- 0.49 mM for maltose (strain 1011, acceptor maltose, wild-type); Bacillus sp. (in: Bacteria) [Nakamura 1994]
- 0.5 mM for maltodextrin (mutant enzyme Q265K/Y195S, at pH 5.5 and 37°C); Paenibacillus macerans [Han 2013b]
- 0.51 mM for beta-cyclodextrin (cyclodextrin opening); Weizmannia coagulans [Akimaru 1991]
- 0.51 mM for gamma-cyclodextrin (coupling activity, mutant Y195L); Bacillus sp. (in: Bacteria) [Nakamura 1994]
- 0.51 mM for maltodextrin (mutant enzyme Y260R, at pH 5.5 and 37°C); Paenibacillus macerans [Han 2013b]
- 0.52 mM for maltodextrin (mutant K47F, pH 5.5, 37°C, average molecular weight of 2150.68 Da for maltodextrin); Paenibacillus macerans [Han 2013a]
- 0.52 mM for maltodextrin (mutant enzyme Q265K, at pH 5.5 and 37°C); Paenibacillus macerans [Han 2013b]
- 0.53 mM for maltodextrin (mutant enzyme Y260R/Y195S, at pH 5.5 and 37°C); Paenibacillus macerans [Han 2013b]
- 0.55 mM for alpha-cyclodextrin (hydrolyzing activity, mutant Y195F); Bacillus sp. (in: Bacteria) [Nakamura 1994]
- 0.55 mM for maltodextrin (mutant K47W, pH 5.5, 37°C, average molecular weight of 2150.68 Da for maltodextrin); Paenibacillus macerans [Han 2013a]
- 0.56 mM for 3-ketobutylidene-beta-2-chloro-4-nitrophenylmaltopentaoside (strain 1011, acceptor glucose, mutant F259L); Bacillus sp. (in: Bacteria) [Nakamura 1994]
- 0.57 mM for alpha-cyclodextrin (hydrolyzing activity, wild-type); Bacillus sp. (in: Bacteria) [Nakamura 1994]
- 0.58 mM for starch (wild-type); Paenibacillus macerans [Jeang 1999]
- 0.59 mM for alpha-cyclodextrin (coupling); Weizmannia coagulans [Akimaru 1991]
- 0.59 mM for maltose (strain 1011, acceptor maltose, disproportionation, Y195F); Bacillus sp. (in: Bacteria) [Nakamura 1994]
- 0.62 mM for maltodextrin (mutant enzyme Y195S, at pH 5.5 and 37°C); Paenibacillus macerans [Han 2013b]
- 0.64 mM for maltodextrin (wild type enzyme, at pH 5.5 and 37°C); Paenibacillus macerans [Han 2013b]
- 0.64 mM for maltodextrin (wild-type, pH 5.5, 37°C, average molecular weight of 2150.68 Da for maltodextrin); Paenibacillus macerans [Han 2013a]
- 0.73 mM for alpha-cyclodextrin (cyclodextrin opening); Weizmannia coagulans [Akimaru 1991]
- 0.8 mM for maltodextrin (pH 6.0, 65°C); Lysinibacillus sphaericus [Moriwaki 2009]
- 0.83 mM for beta-cyclodextrin (ATCC 21783); Niallia circulans [Nakamura 1976]
- 0.85 mM for beta-cyclodextrin (E 192); Niallia circulans [Bovetto 1992b]
- 0.88 mM for gamma-cyclodextrin (cyclodextrin opening); Weizmannia coagulans [Akimaru 1991]
- 0.94 mM for alpha-cyclodextrin (hydrolyzing activity, mutant F283L); Bacillus sp. (in: Bacteria) [Nakamura 1994]
- 1.05 mM for starch (mutant E344D); Paenibacillus macerans [Jeang 1999]
- 1.1 mM for soluble potato starch (pH 6.4, 55°C, formation of beta-cyclodextrin); Niallia circulans [Gaston 2009]
- 1.15 mM for alpha-cyclodextrin (hydrolyzing activity, mutant F183L); Bacillus sp. (in: Bacteria) [Nakamura 1994]
- 1.25 mM for alpha-cyclodextrin (hydrolyzing activity, mutant F259L); Bacillus sp. (in: Bacteria) [Nakamura 1994]
- 1.25 mM for beta-cyclodextrin (at pH 5.0 and 35°C); Anaerobranca gottschalkii [Tao 2019]
- 1.26 mM for alpha-cyclodextrin (coupling); Paenibacillus macerans [Akimaru 1991]
- 1.3 mM for maltose (strain 1011, acceptor maltose, disproportionation, F259L); Bacillus sp. (in: Bacteria) [Nakamura 1994]
- 1.31 mM for beta-cyclodextrin (at pH 5.0 and 35°C); Niallia circulans [Tao 2019]
- 1.42 mM for maltose (strain 1011, acceptor maltose, disproportionation, F183L); Bacillus sp. (in: Bacteria) [Nakamura 1994]
- 1.51 mM for beta-cyclodextrin (at pH 5.5 and 37°C); Paenibacillus macerans [Tao 2019]
- 1.65 mM for maltodextrin (pH 6.5, 60°C); Paenibacillus campinasensis [Alves-Prado 2007]
- 1.69 mM for cassava starch (pH 6.4, 55°C, formation of beta-cyclodextrin); Niallia circulans [Gaston 2009]
- 10 mM for alpha-cyclodextrin (ATCC 21783); Niallia circulans [Nakamura 1976]
- 11.3 mM for glucose (strain 1011, acceptor glucose, disproportionation, wild-type); Bacillus sp. (in: Bacteria) [Nakamura 1994]
- 11.7 mM for methyl-alpha-D-glucoside (coupling activity, mutant F259L); Bacillus sp. (in: Bacteria) [Nakamura 1994]
- 12 mM for glucose (strain 1011, acceptor glucose, disproportionation, F259L); Bacillus sp. (in: Bacteria) [Nakamura 1994]
- 12 mM for methyl-alpha-D-glucoside (coupling activity, mutant Y195L); Bacillus sp. (in: Bacteria) [Nakamura 1994]
- 15.3 mM for soluble corn starch (mutant enzyme Y127F, at pH 6.0 and 60°C); Bacillus sp. N-227 [Wang 2017]
- 15.54 mM for 4-nitrophenyl-beta-D-glucopyranose (pH 8.5, 50°C); Bacillus sp. (in: Bacteria) [Jung 2007]
- 15.54 mM for beta-cyclodextrin (pH 8.5, 50°C); Bacillus sp. (in: Bacteria) [Jung 2007]
- 15.54 mM for soluble starch (pH 8.5, 50°C); Bacillus sp. (in: Bacteria) [Jung 2007]
- 15.9 mM for glucose (strain 1011, acceptor glucose, disproportionation, Y195F); Bacillus sp. (in: Bacteria) [Nakamura 1994]
- 16 mM for alpha-cyclodextrin; Geobacillus stearothermophilus [Tanaka 1991]
- 16.9 mM for methyl-alpha-D-glucoside (coupling activity, wild-type); Bacillus sp. (in: Bacteria) [Nakamura 1994]
- 160 mM for glucose (strain 1011, acceptor glucose, disproportionation, F183L/F259L); Bacillus sp. (in: Bacteria) [Nakamura 1994]
- 17.4 mM for methyl-alpha-D-glucoside (coupling activity, mutant Y195F); Bacillus sp. (in: Bacteria) [Nakamura 1994]
- 17.4 mM for soluble corn starch (mutant enzyme D355R, at pH 6.0 and 60°C); Bacillus sp. N-227 [Wang 2017]
- 17.8 mM for soluble corn starch (mutant enzyme R254F, at pH 6.0 and 60°C); Bacillus sp. N-227 [Wang 2017]
- 18.2 mM for maltose (strain 1011, acceptor maltose, disproportionation, F183L/F259L); Bacillus sp. (in: Bacteria) [Nakamura 1994]
- 18.3 mM for L-ascorbic acid (at pH 5.0 and 35°C); Niallia circulans [Tao 2019]
- 19.2 mM for soluble corn starch (wild type enzyme, at pH 6.0 and 60°C); Bacillus sp. N-227 [Wang 2017]
- 19.6 mM for L-ascorbic acid (at pH 5.0 and 35°C); Anaerobranca gottschalkii [Tao 2019]
- 2.1 mM for starch (authentic CGTase); Paenibacillus macerans [Jeang 1999]
- 2.32 mM for alpha-cyclodextrin (cyclodextrin opening); Paenibacillus macerans [Akimaru 1991]
- 2.4 mM for maltose (pH 6.0, 60°C, mutant S77P); Thermoanaerobacterium thermosulfurigenes [Kelly 2008a]
- 2.56 mM for alpha-cyclodextrin (hydrolyzing activity, mutant Y195L); Bacillus sp. (in: Bacteria) [Nakamura 1994]
- 25.5 mM for L-ascorbic acid (at pH 5.5 and 37°C); Paenibacillus macerans [Tao 2019]
- 3.3 mM for maltose (pH 6.0, 60°C, wild-type enzyme); Thermoanaerobacterium thermosulfurigenes [Kelly 2008a]
- 38.3 mM for L-ascorbic acid (wild-type, pH 5.5, 37°C, average molecular weight of 2150.68 Da for maltodextrin); Paenibacillus macerans [Han 2013a]
- 38.32 mM for L-ascorbic acid (wild type enzyme, at pH 5.5 and 37°C); Paenibacillus macerans [Han 2013b]
- 39.9 mM for methyl-alpha-D-glucoside (coupling activity, mutant F283L); Bacillus sp. (in: Bacteria) [Nakamura 1994]
- 4.1 mM for maltose (pH 6.0, 60°C, mutant W239R); Thermoanaerobacterium thermosulfurigenes [Kelly 2008a]
- 4.2 mM for maltose (pH 6.0, 60°C, mutant W239L); Thermoanaerobacterium thermosulfurigenes [Kelly 2008a]
- 43.44 mM for L-ascorbic acid (mutant enzyme Y260R, at pH 5.5 and 37°C); Paenibacillus macerans [Han 2013b]
- 44 mM for methyl-alpha-D-glucoside (coupling activity, mutant F183L); Bacillus sp. (in: Bacteria) [Nakamura 1994]
- 44.32 mM for L-ascorbic acid (mutant enzyme Q265K, at pH 5.5 and 37°C); Paenibacillus macerans [Han 2013b]
- 44.52 mM for L-ascorbic acid (mutant enzyme Y260R/Q265K, at pH 5.5 and 37°C); Paenibacillus macerans [Han 2013b]
- 44.7 mM for L-ascorbic acid (mutant K47W, pH 5.5, 37°C, average molecular weight of 2150.68 Da for maltodextrin); Paenibacillus macerans [Han 2013a]
- 46.1 mM for L-ascorbic acid (mutant K47F, pH 5.5, 37°C, average molecular weight of 2150.68 Da for maltodextrin); Paenibacillus macerans [Han 2013a]
- 46.9 mM for L-ascorbic acid (mutant K47V, pH 5.5, 37°C, average molecular weight of 2150.68 Da for maltodextrin); Paenibacillus macerans [Han 2013a]
- 47.21 mM for L-ascorbic acid (mutant enzyme Q265K/Y195S, at pH 5.5 and 37°C); Paenibacillus macerans [Han 2013b]
- 48.47 mM for L-ascorbic acid (mutant enzyme Y195S, at pH 5.5 and 37°C); Paenibacillus macerans [Han 2013b]
- 48.84 mM for L-ascorbic acid (mutant enzyme Y260R/Y195S, at pH 5.5 and 37°C); Paenibacillus macerans [Han 2013b]
- 5.9 mM for alpha-cyclodextrin (ATCC 21783, acid CGTase); Niallia circulans [Nakamura 1976]
- 51.07 mM for L-ascorbic acid (mutant enzyme Y260R/Q265K/Y195S, at pH 5.5 and 37°C); Paenibacillus macerans [Han 2013b]
- 51.7 mM for L-ascorbic acid (mutant K47L, pH 5.5, 37°C, average molecular weight of 2150.68 Da for maltodextrin); Paenibacillus macerans [Han 2013a]
- 57.8 mM for glucose (strain 1011, acceptor glucose, disproportionation, F183L); Bacillus sp. (in: Bacteria) [Nakamura 1994]
- 7.3 mM for glucose (strain 1011, acceptor glucose, disproportionation, F283L); Bacillus sp. (in: Bacteria) [Nakamura 1994]
- 9.8 mM for glucose (strain 1011, acceptor glucose, disproportionation, Y195L); Bacillus sp. (in: Bacteria) [Nakamura 1994]

kcat:
- 0.000086 s-1 for L-ascorbic acid (mutant enzyme Y195S, at pH 5.5 and 37°C); Paenibacillus macerans [Han 2013b]
- 0.000097 s-1 for L-ascorbic acid (wild type enzyme, at pH 5.5 and 37°C); Paenibacillus macerans [Han 2013b]
- 0.0001 s-1 for L-ascorbic acid (mutant enzyme Q265K, at pH 5.5 and 37°C); Paenibacillus macerans [Han 2013b]
- 0.000105 s-1 for L-ascorbic acid (mutant enzyme Y260R, at pH 5.5 and 37°C); Paenibacillus macerans [Han 2013b]
- 0.000106 s-1 for L-ascorbic acid (mutant enzyme Q265K/Y195S, at pH 5.5 and 37°C); Paenibacillus macerans [Han 2013b]
- 0.00011 s-1 for L-ascorbic acid (mutant enzyme Y260R/Q265K, at pH 5.5 and 37°C); Paenibacillus macerans [Han 2013b]
- 0.000114 s-1 for L-ascorbic acid (mutant enzyme Y260R/Q265K/Y195S, at pH 5.5 and 37°C); Paenibacillus macerans [Han 2013b]
- 0.000133 s-1 for L-ascorbic acid (mutant enzyme Y260R/Y195S, at pH 5.5 and 37°C); Paenibacillus macerans [Han 2013b]
- 0.00183 s-1 for alpha-cyclodextrin (hydrolyzing activity, mutant Y195L); Bacillus sp. (in: Bacteria) [Nakamura 1994]
- 0.00267 s-1 for starch (strain 1011, beta-cyclodextrin-forming activity, mutant F183L/F259L); Bacillus sp. (in: Bacteria) [Nakamura 1994]
- 0.00383 s-1 for alpha-cyclodextrin (hydrolyzing activity, mutant F283L); Bacillus sp. (in: Bacteria) [Nakamura 1994]
- 0.004 s-1 for maltodextrin (mutant K47W, pH 5.5, 37°C, average molecular weight of 2150.68 Da for maltodextrin); Paenibacillus macerans [Han 2013a]
- 0.004 s-1 for maltodextrin (wild-type, pH 5.5, 37°C, average molecular weight of 2150.68 Da for maltodextrin); Paenibacillus macerans [Han 2013a]
- 0.005 s-1 for maltodextrin (mutant K47F, pH 5.5, 37°C, average molecular weight of 2150.68 Da for maltodextrin); Paenibacillus macerans [Han 2013a]
- 0.005 s-1 for maltodextrin (mutant K47V, pH 5.5, 37°C, average molecular weight of 2150.68 Da for maltodextrin); Paenibacillus macerans [Han 2013a]
- 0.0059 s-1 for maltodextrin (wild type enzyme, at pH 5.5 and 37°C); Paenibacillus macerans [Han 2013b]
- 0.006 s-1 for maltodextrin (mutant K47L, pH 5.5, 37°C, average molecular weight of 2150.68 Da for maltodextrin); Paenibacillus macerans [Han 2013a]
- 0.0067 s-1 for maltodextrin (mutant enzyme Y195S, at pH 5.5 and 37°C); Paenibacillus macerans [Han 2013b]
- 0.0084 s-1 for maltodextrin (mutant enzyme Q265K, at pH 5.5 and 37°C); Paenibacillus macerans [Han 2013b]
- 0.009 s-1 for maltodextrin (mutant enzyme Y260R, at pH 5.5 and 37°C); Paenibacillus macerans [Han 2013b]
- 0.0095 s-1 for beta-cyclodextrin (hydrolyzing activity, wild-type); Bacillus sp. (in: Bacteria) [Nakamura 1994]
- 0.0096 s-1 for maltodextrin (mutant enzyme Q265K/Y195S, at pH 5.5 and 37°C); Paenibacillus macerans [Han 2013b]
- 0.0098 s-1 for maltodextrin (mutant enzyme Y260R/Y195S, at pH 5.5 and 37°C); Paenibacillus macerans [Han 2013b]
- 0.0104 s-1 for maltodextrin (mutant enzyme Y260R/Q265K, at pH 5.5 and 37°C); Paenibacillus macerans [Han 2013b]
- 0.012 s-1 for alpha-cyclodextrin (hydrolyzing activity, mutant F259L); Bacillus sp. (in: Bacteria) [Nakamura 1994]
- 0.0124 s-1 for maltodextrin (mutant enzyme Y260R/Q265K/Y195S, at pH 5.5 and 37°C); Paenibacillus macerans [Han 2013b]
- 0.014 s-1 for beta-cyclodextrin (hydrolyzing activity, mutant Y195L); Bacillus sp. (in: Bacteria) [Nakamura 1994]
- 0.0183 s-1 for alpha-cyclodextrin (hydrolyzing activity, mutant F183L); Bacillus sp. (in: Bacteria) [Nakamura 1994]
- 0.0255 s-1 for alpha-cyclodextrin (hydrolyzing activity, mutant Y195F); Bacillus sp. (in: Bacteria) [Nakamura 1994]
- 0.035 s-1 for starch (coupling activity, mutant F283L); Bacillus sp. (in: Bacteria) [Nakamura 1994]
- 0.0442 s-1 for alpha-cyclodextrin (hydrolyzing activity, wild-type); Bacillus sp. (in: Bacteria) [Nakamura 1994]
- 0.063 s-1 for sophoricoside (mutant enzyme A156V/L174P/A166Y, at pH 6.0 and 50°C); Paenibacillus macerans [Han 2020]
- 0.063 s-1 for sophoricoside (wild type enzyme, at pH 6.0 and 50°C); Paenibacillus macerans [Han 2020]
- 0.079 s-1 for maltodextrin (mutant enzyme A156V/L174P/A166Y, at pH 6.0 and 50°C); Paenibacillus macerans [Han 2020]
- 0.079 s-1 for maltodextrin (wild type enzyme, at pH 6.0 and 50°C); Paenibacillus macerans [Han 2020]
- 0.122 s-1 for 3-ketobutylidene-beta-2-chloro-4-nitrophenylmaltopentaoside (mutant strain F283L, acceptor glucose, wild-type); Bacillus sp. (in: Bacteria) [Nakamura 1994]
- 0.122 s-1 for starch (strain 1011, beta-cyclodextrin-forming activity, mutant F183L); Bacillus sp. (in: Bacteria) [Nakamura 1994]
- 0.137 s-1 for 3-ketobutylidene-beta-2-chloro-4-nitrophenylmaltopentaoside (strain 1011, acceptor maltose, mutant F283L); Bacillus sp. (in: Bacteria) [Nakamura 1994]
- 0.137 s-1 for starch (strain 1011, beta-cyclodextrin-forming activity, mutant Y195L); Bacillus sp. (in: Bacteria) [Nakamura 1994]
- 0.148 s-1 for starch (strain 1011, beta-cyclodextrin-forming activity, mutant F259L); Bacillus sp. (in: Bacteria) [Nakamura 1994]
- 0.178 s-1 for starch (coupling activity, mutant F259L); Bacillus sp. (in: Bacteria) [Nakamura 1994]
- 0.2 s-1 for starch (strain 1011, beta-cyclodextrin-forming activity, mutant F283L); Bacillus sp. (in: Bacteria) [Nakamura 1994]
- 0.25 s-1 for p-nitrophenyl-(alpha-1,4-glucopyranosyl)7-D-glucose (E 192); Niallia circulans [Bovetto 1992b]
- 0.315 s-1 for starch (coupling activity, mutant Y195L); Bacillus sp. (in: Bacteria) [Nakamura 1994]
- 0.345 s-1 for 3-ketobutylidene-beta-2-chloro-4-nitrophenylmaltopentaoside (mutant strain F259L, acceptor glucose, wild-type); Bacillus sp. (in: Bacteria) [Nakamura 1994]
- 0.423 s-1 for 3-ketobutylidene-beta-2-chloro-4-nitrophenylmaltopentaoside (strain 1011, acceptor maltose, mutant F259L); Bacillus sp. (in: Bacteria) [Nakamura 1994]
- 0.442 s-1 for starch (wild-type); Paenibacillus macerans [Jeang 1999]
- 0.482 s-1 for starch (strain 1011, beta-cyclodextrin-forming activity, mutant Y195F); Bacillus sp. (in: Bacteria) [Nakamura 1994]
- 0.487 s-1 for starch (coupling activity, mutant Y195F); Bacillus sp. (in: Bacteria) [Nakamura 1994]
- 0.508 s-1 for starch (strain 1011, beta-cyclodextrin-forming activity, wild-type); Bacillus sp. (in: Bacteria) [Nakamura 1994]
- 0.818 s-1 for starch (coupling activity, mutant F183L); Bacillus sp. (in: Bacteria) [Nakamura 1994]
- 0.833 s-1 for p-nitrophenyl-(alpha-1,4-glucopyranosyl)3-D-glucose (E 192); Niallia circulans [Bovetto 1992b]
- 0.833 s-1 for p-nitrophenyl-(alpha-1,4-glucopyranosyl)4-D-glucose (E 192); Niallia circulans [Bovetto 1992b]
- 0.833 s-1 for p-nitrophenyl-(alpha-1,4-glucopyranosyl)5-D-glucose (E 192); Niallia circulans [Bovetto 1992b]
- 0.833 s-1 for p-nitrophenyl-(alpha-1,4-glucopyranosyl)6-D-glucose (E 192); Niallia circulans [Bovetto 1992b]
- 1 s-1 for starch (unheated CGTase); Thermococcus sp. [Yamamoto 1999]
- 1.13 s-1 for starch (coupling activity, wild-type); Bacillus sp. (in: Bacteria) [Nakamura 1994]
- 1.33 s-1 for starch (heated CGTase); Thermococcus sp. [Yamamoto 1999]
- 1.51 s-1 for starch (mutant E344D); Paenibacillus macerans [Jeang 1999]
- 1.66 s-1 for p-nitrophenyl-(alpha-1,4-glucopyranosyl)2-D-glucose (E 192); Niallia circulans [Bovetto 1992b]
- 1.66 s-1 for starch (authentic CGTase); Paenibacillus macerans [Jeang 1999]
- 1.86 s-1 for soluble starch (native enzyme, at pH 6.5 and 60°C); Bacillus cereus [Abdel-Naby 2015]
- 1.97 s-1 for 3-ketobutylidene-beta-2-chloro-4-nitrophenylmaltopentaoside (mutant strain Y195L, acceptor glucose, wild-type); Bacillus sp. (in: Bacteria) [Nakamura 1994]
- 1082 s-1 for 4,6-O-ethylidene-4-nitrophenyl alpha-D-maltoheptaoside (pH 6.0, 60°C, mutant W239L); Thermoanaerobacterium thermosulfurigenes [Kelly 2008a]
- 1082 s-1 for maltose (pH 6.0, 60°C, mutant W239L); Thermoanaerobacterium thermosulfurigenes [Kelly 2008a]
- 1244 s-1 for 4,6-O-ethylidene-4-nitrophenyl alpha-D-maltoheptaoside (pH 6.0, 60°C, wild-type enzyme); Thermoanaerobacterium thermosulfurigenes [Kelly 2008a]
- 1244 s-1 for maltose (pH 6.0, 60°C, wild-type enzyme); Thermoanaerobacterium thermosulfurigenes [Kelly 2008a]
- 127.5 s-1 for soluble potato starch (mutant Q179L, pH 6.4, 56°C, calculated as production of beta-cyclodextrin); Niallia circulans [Costa 2012]
- 15.5 s-1 for 3-ketobutylidene-beta-2-chloro-4-nitrophenylmaltopentaoside (mutant strain F183L, acceptor glucose, wild-type); Bacillus sp. (in: Bacteria) [Nakamura 1994]
- 1612 s-1 for cassava starch (pH 6.4, 55°C, formation of beta-cyclodextrin); Niallia circulans [Gaston 2009]
- 183.9 s-1 for soluble potato starch (mutant enzyme L280A, beta-cyclizing activity, at pH 6.4 and 55°C); Paenibacillus barengoltzii [Castillo 2018]
- 2.2 s-1 for 3-ketobutylidene-beta-2-chloro-4-nitrophenylmaltopentaoside (strain 1011, acceptor maltose, mutant Y195L); Bacillus sp. (in: Bacteria) [Nakamura 1994]
- 2.32 s-1 for 3-ketobutylidene-beta-2-chloro-4-nitrophenylmaltopentaoside (mutant strain Y195F, acceptor glucose, wild-type); Bacillus sp. (in: Bacteria) [Nakamura 1994]
- 2.32 s-1 for soluble starch (dextran-conjugated enzyme, at pH 6.5 and 60°C); Bacillus cereus [Abdel-Naby 2015]
- 2.42 s-1 for starch; Cytobacillus firmus [Gawande 1999]
- 2.6 s-1 for soluble starch (mutant NS182G, pH 6.0, 60°C, calculated as production of beta-cyclodextrin); Bacillus sp. (in: Bacteria) [Goh 2012a]
- 2.6 s-1 for soluble starch (mutant S182E, pH 6.0, 60°C, calculated as production of beta-cyclodextrin); Bacillus sp. (in: Bacteria) [Goh 2012a]
- 2.63 s-1 for 3-ketobutylidene-beta-2-chloro-4-nitrophenylmaltopentaoside (strain 1011, acceptor maltose, mutant F183L/F259L); Bacillus sp. (in: Bacteria) [Nakamura 1994]
- 231.6 s-1 for soluble potato starch (mutant enzyme M329I, beta-cyclizing activity, at pH 6.4 and 55°C); Paenibacillus barengoltzii [Castillo 2018]
- 238.2 s-1 for soluble potato starch (mutant enzyme A144V, beta-cyclizing activity, at pH 6.4 and 55°C); Paenibacillus barengoltzii [Castillo 2018]
- 24.8 s-1 for soluble potato starch (mutant enzyme A137V, beta-cyclizing activity, at pH 6.4 and 55°C); Paenibacillus barengoltzii [Castillo 2018]
- 245.3 s-1 for soluble potato starch (recombinant wild type enzyme, beta-cyclizing activity, at pH 6.4 and 55°C); Paenibacillus barengoltzii [Castillo 2018]
- 246.2 s-1 for soluble potato starch (wild-type, pH 6.4, 56°C, calculated as production of beta-cyclodextrin); Niallia circulans [Costa 2012]
- 247.2 s-1 for soluble potato starch (mutant Q179G, pH 6.4, 56°C, calculated as production of beta-cyclodextrin); Niallia circulans [Costa 2012]
- 250.4 s-1 for soluble potato starch (native wild type enzyme, beta-cyclizing activity, at pH 6.4 and 55°C); Paenibacillus barengoltzii [Castillo 2018]
- 26 s-1 for starch (pH 6.0, 60°C, beta-cyclization activity, mutant K232E); Niallia circulans [Kelly 2008b]
- 280 s-1 for maltodextrin (mutant enzyme L600Y, at pH 6.5 and 50°C); Niallia circulans [Chen 2018]
- 282 s-1 for maltodextrin (wild type enzyme, at pH 6.5 and 50°C); Niallia circulans [Chen 2018]
- 285 s-1 for maltodextrin (mutant enzyme L600I, at pH 6.5 and 50°C); Niallia circulans [Chen 2018]
- 299 s-1 for maltodextrin (mutant enzyme L600E, at pH 6.5 and 50°C); Niallia circulans [Chen 2018]
- 3.13 s-1 for soluble starch (wild-type, pH 6.0, 60°C, calculated as production of beta-cyclodextrin); Bacillus sp. (in: Bacteria) [Goh 2012a]
- 3.2 s-1 for 3-ketobutylidene-beta-2-chloro-4-nitrophenylmaltopentaoside (strain 1011, acceptor maltose, mutant Y195F); Bacillus sp. (in: Bacteria) [Nakamura 1994]
- 3.38 s-1 for 3-ketobutylidene-beta-2-chloro-4-nitrophenylmaltopentaoside (strain 1011, acceptor maltose, wild-type); Bacillus sp. (in: Bacteria) [Nakamura 1994]
- 3.5 s-1 for soluble starch (mutant N28R, pH 6.0, 60°C, calculated as production of beta-cyclodextrin); Bacillus sp. (in: Bacteria) [Goh 2012a]
- 3.8 s-1 for 3-ketobutylidene-beta-2-chloro-4-nitrophenylmaltopentaoside (mutant strain F183L/F259L, acceptor glucose, wild-type); Bacillus sp. (in: Bacteria) [Nakamura 1994]
- 329 s-1 for starch (pH 6.0, 60°C, beta-cyclization activity, wild-type enzyme); Niallia circulans [Kelly 2008b]

References:
[Nakamura 1976] Nakamura, N.; Horikoshi, K. Purification and properties of neutral-cyclodextrin glycosyl-transferase of an alkalophilic Bacillus sp. (1976), Agric. Biol. Chem., 40, 1785-1791.
[Akimaru 1991] Akimaru, K.; Yagi, T.; Yamamoto, S. Purification and properties of Bacillus coagulans cyclomaltodextrin glucanotransferase (1991), J. Ferment. Bioeng., 71, 322-328.
[Tanaka 1991] Tanaka, M.; Muto, N.; Yamamoto, I. Characterization of Bacillus stearothermophilus cyclodextrin glucanotransferase in ascorbic acid 2-O-alpha-glucoside formation (1991), Biochim. Biophys. Acta, 1078, 127-132.
[Bovetto 1992a] Bovetto, L.J.; Backer, D.P.; Villette, J.R.; Sicard, P.J.; Bouquelet, S.J.L. Cyclomaltodextrin glucanotransferase from Bacillus circulans E 192. I. Purification and characterization of the enzyme (1992), Biotechnol. Appl. Biochem., 15, 48-58.
[Bovetto 1992b] Bovetto, L.J.; Villette, J.R.; Fontaine, I.F.; Sicard, P.J.; Bouquelet, S.J.L. Cyclomaltodextrin glucanotransferase from Bacillus circulans E 192. II. Action Patterns (1992), Biotechnol. Appl. Biochem., 15, 59-68.
[Shibuya 1993] Shibuya, T.; Miwa, Y.; Nakano, M.; Yamauchi, T.; Chaen, H.; Sakai, S.; Kurimoto, M. Enzymatic synthesis of a novel trisaccharide, glucosyl lactoside (1993), Biosci. Biotechnol. Biochem., 57, 56-60.
[Nakamura 1994] Nakamura, A.; Haga, K.; Yamane, K. Four aromatic residues in the active center of cyclodextrin glucanotransferase from alkalophilic Bacillus sp. 1011: effects of replacements on substrate binding and cyclization characteristics (1994), Biochemistry, 33, 9929-9936.
[Gawande 1999] Gawande, B.N.; Goel, A.; Patkar, A.Y.; Nene, S.N. Purification and properties of a novel raw starch degrading cyclomaltodextrin glucanotransferase from Bacillus firmus (1999), Appl. Microbiol. Biotechnol., 51, 504-509.
[Jeang 1999] Jeang, C.L.; Wung, C.H.; Chang, B.Y.; Yeh, S.S.; Lour, D.W. Characterization of the Bacillus macerans cyclodextrin glucanotransferase overexpressed in Escherichia coli (1999), Proc. Natl. Sci. Counc. Repub. China B, 23, 62-68.
[Yamamoto 1999] Yamamoto, T.; Shiraki, K.; Fujiwara, S.; Takagi, M.; Fukui, K.; Imanaka, T. In vitro heat effect on functional and conformational changes of cyclodextrin glucanotransferase from hyperthermophilic archaea (1999), Biochem. Biophys. Res. Commun., 265, 57-61.
[Alves-Prado 2007] Alves-Prado, H.F.; Gomes, E.; da Silva, R. Purification and characterization of a cyclomaltodextrin glucanotransferase from Paenibacillus campinasensis strain H69-3 (2007), Appl. Biochem. Biotechnol., 137-140, 41-55.
[Pishtiyski 2008] Pishtiyski, I.; Popova, V.; Zhekova, B. Characterization of cyclodextrin glucanotransferase produced by Bacillus megaterium (2008), Appl. Biochem. Biotechnol., 144, 263-272.
[Kelly 2008a] Kelly, R.M.; Leemhuis, H.; Rozeboom, H.J.; van Oosterwijk, N.; Dijkstra, B.W.; Dijkhuizen, L. Elimination of competing hydrolysis and coupling side reactions of a cyclodextrin glucanotransferase by directed evolution (2008), Biochem. J., 413, 517-525.
[Jung 2007] Jung, S.; Kim, T.; Lee, K.; Lee, Y. Catalytic properties of beta -cyclodextrin glucanotransferase from alkalophilic Bacillus sp. BL-12 and intermolecular transglycosylation of stevioside (2007), Biotechnol. Bioprocess Eng., 12, 207-212.
[Charoensakdi 2007] Charoensakdi, R.; Murakami, S.; Aoki, K.; Rimphanitchayakit, V.; Limpaseni, T. Cloning and expression of cyclodextrin glycosyltransferase gene from Paenibacillus sp. T16 isolated from hot spring soil in northern Thailand (2007), J. Biochem. Mol. Biol., 40, 333-340.
[Kelly 2008b] Kelly, R.M.; Leemhuis, H.; Gaetjen, L.; Dijkhuizen, L. Evolution toward small molecule inhibitor resistance affects native enzyme function and stability, generating acarbose-insensitive cyclodextrin glucanotransferase variants (2008), J. Biol. Chem., 283, 10727-10734.
[Moriwaki 2007] Moriwaki, C.; Costa, G.L.; Pazzetto, R.; Zanin, G.M.; Moraes, F.F.; Portilho, M.; Matioli, G. Production and characterization of a new cyclodextrin glycosyltransferase from Bacillus firmus isolated from Brazilian soil (2007), Process Biochem., 42, 1384-1390.
[Li 2009a] Li, Z.; Zhang, J.; Wang, M.; Gu, Z.; Du, G.; Li, J.; Wu, J.; Chen, J. Mutations at subsite -3 in cyclodextrin glycosyltransferase from Paenibacillus macerans enhancing alpha-cyclodextrin specificity (2009), Appl. Microbiol. Biotechnol., 83, 483-490.
[Kelly 2009] Kelly, R.M.; Dijkhuizen, L.; Leemhuis, H. The evolution of cyclodextrin glucanotransferase product specificity (2009), Appl. Microbiol. Biotechnol., 84, 119-133.
[Moriwaki 2009] Moriwaki, C.; Ferreira, L.; Rodella, J.; Matioli, G. A novel cyclodextrin glycosyltransferase from Bacillus sphaericus strain 41: production, characterization and catalytic properties (2009), Biochem. Eng. J., 48, 124-131.
[Gaston 2009] Gaston, J.; Szerman, N.; Costa, H.; Krymkiewicz, N.; Ferrarotti, S. Cyclodextrin glycosyltransferase from Bacillus circulans DF 9R: activity and kinetic studies (2009), Enzyme Microb. Technol., 45, 36-41.
[Zhekova 2008] Zhekova, B.; Pishtiyski, I.; Stanchev, V. Investigation on cyclodextrin production with cyclodextrin glucanotransferase from Bacillus megaterium (2008), Food Technol. Biotechnol., 46, 328-334.
[Costa 2012] Costa, H.; Distefano, A.J.; Marino-Buslje, C.; Hidalgo, A.; Berenguer, J.; Biscoglio de Jimenez Bonino, M.; Ferrarotti, S.A. The residue 179 is involved in product specificity of the Bacillus circulans DF 9R cyclodextrin glycosyltransferase (2012), Appl. Microbiol. Biotechnol., 94, 123-130.
[Han 2013a] Han, R.; Liu, L.; Shin, H.D.; Chen, R.R.; Du, G.; Chen, J. Site-saturation engineering of lysine 47 in cyclodextrin glycosyltransferase from Paenibacillus macerans to enhance substrate specificity towards maltodextrin for enzymatic synthesis of 2-O-D-glucopyranosyl-L-ascorbic acid (AA-2G) (2013), Appl. Microbiol. Biotechnol., 97, 5851-5860.
[Li 2010b] Li, Z.; Li, B.; Gu, Z.; Du, G.; Wu, J.; Chen, J. Extracellular expression and biochemical characterization of alpha-cyclodextrin glycosyltransferase from Paenibacillus macerans (2010), Carbohydr. Res., 345, 886-892.
[Bautista 2012] Bautista, V.; Esclapez, J.; Perez-Pomares, F.; Martinez-Espinosa, R.M.; Camacho, M.; Bonete, M.J. Cyclodextrin glycosyltransferase: a key enzyme in the assimilation of starch by the halophilic archaeon Haloferax mediterranei (2012), Extremophiles, 16, 147-159.
[Goh 2012a] Goh, P.H.; Illias, R.M.; Goh, K.M. Rational mutagenesis of cyclodextrin glucanotransferase at the calcium binding regions for enhancement of thermostability (2012), Int. J. Mol. Sci., 13, 5307-5323.
[Han 2013b] Han, R.; Liu, L.; Shin, H.; Chen, R.; Li, J.; Du, G.; Chen, J. Systems engineering of tyrosine 195, tyrosine 260, and glutamine 265 in cyclodextrin glycosyltransferase from Paenibacillus macerans to enhance maltodextrin specificity for 2-O-D-glucopyranosyl-L-ascorbic acid synthesis (2013), Appl. Environ. Microbiol., 79, 672-677.
[Abdel-Naby 2015] Abdel-Naby, M.A.; Fouad, A.A.; El-Refai, H.A. Catalytic and thermodynamic properties of glycosylated Bacillus cereus cyclodextrin glycosyltransferase (2015), Int. J. Biol. Macromol., 76, 132-137.
[Wang 2017] Wang, H.; Zhou, W.; Li, H.; Rie, B.; Piao, C. Improved activity of beta-cyclodextrin glycosyltransferase from Bacillus sp. N-227 via mutagenesis of the conserved residues (2017), 3 Biotech, 7, 149 .
[Han 2020] Han, R.; Ni, J.; Zhou, J.; Dong, J.; Xu, G.; Ni, Y. Engineering of cyclodextrin glycosyltransferase reveals pH-regulated mechanism of enhanced long-chain glycosylated sophoricoside specificity (2020), Appl. Environ. Microbiol., 86, e00004-20 .
[Tao 2019] Tao, X.; Su, L.; Wu, J. Current studies on the enzymatic preparation 2-O-alpha-D-glucopyranosyl-L-ascorbic acid with cyclodextrin glycosyltransferase (2019), Crit. Rev. Biotechnol., 39, 249-257 .
[Chen 2018] Chen, S.; Li, Z.; Gu, Z.; Hong, Y.; Cheng, L.; Holler, T.P.; Li, C. Leu600 mutations decrease product inhibition of the beta-cyclodextrin glycosyltransferase from Bacillus circulans STB01 (2018), Int. J. Biol. Macromol., 115, 1194-1201 .
[Li 2016c] Li, C.; Xu, Q.; Gu, Z.; Chen, S.; Wu, J.; Hong, Y.; Cheng, L.; Li, Z. Cyclodextrin glycosyltransferase variants experience different modes of product inhibition (2016), J. Mol. Catal. B, 133, 203-210 .
[Castillo 2018] Castillo, J.; Caminata Landriel, S.; Sanchez Costa, M.; Taboga, O.A.; Berenguer, J.; Hidalgo, A.; Ferrarotti, S.A.; Costa, H. A single mutation in cyclodextrin glycosyltransferase from Paenibacillus barengoltzii changes cyclodextrin and maltooligosaccharides production (2018), Protein Eng. Des. Sel., 31, 399-407 .